1,2-diacyl-sn-glycero-3-phospho-(1'-sn-glycerol)

SwissLipids class SLM:000000240.
Abbreviation: PG
Synonyms: Phosphatidylglycerol
Parent class: 1,2-diacylglycero-3-phospho-(1'-glycerol)
Formula: C8H12O10PR2
SMILES: OC[C@H](O)COP([O-])(=O)OC[C@@H](COC([*])=O)OC([*])=O
ChEBI: CHEBI:64716
Lipid structures in the class: 7058
PMIDs: 16547353, 18434318, 19075029, 20485265, 9132017, 9462830

a CDP-diacylglycerol + 1,2-diacyl-sn-glycero-3-phospho-(1'-sn-glycerol) => a cardiolipin + H+ + CMP(2-) (RHEA:32932), catalysed by CRD1 (Saccharomyces cerevisiae S288c), CRLS1 (Homo sapiens)
H2O + 1,2-diacyl-sn-glycero-3-phospho-(1'-sn-glycerol) => H+ + 1,2-diacyl-sn-glycerol + sn-glycerol 3-phosphate (RHEA:32928), catalysed by PGC1 (Saccharomyces cerevisiae S288c)
Fatty acyl-CoA + 1-acyl-sn-glycero-3-phospho-(1'-sn-glycerol) => 1,2-diacyl-sn-glycero-3-phospho-(1'-sn-glycerol) + CoA (RHEA:33204), catalysed by LCLAT1 (Homo sapiens), GPAM (Homo sapiens)
1,2-diacyl-sn-glycero-3-phospho-(1'-sn-glycerol-3'-phosphate) + H2O => phosphate + 1,2-diacyl-sn-glycero-3-phospho-(1'-sn-glycerol) (RHEA:33752), catalysed by GEP4 (Saccharomyces cerevisiae S288c), pgpA (Escherichia coli K-12)
a cardiolipin + H2O => 1,2-diacyl-sn-glycero-3-phospho-(1'-sn-glycerol) + a 1,2-diacyl-sn-glycero-3-phosphate + H+ (RHEA:44885), catalysed by PLD6 (Homo sapiens)
1,2-diacyl-sn-glycero-3-phospho-(1'-sn-glycerol) => 1,2-diacyl-sn-glycero-3-phospho-(1'-sn-glycerol) (RHEA:39744), catalysed by PLTP (Homo sapiens)
Proteins acting on it or on its members in Saccharomyces cerevisiae (strain ATCC 204508 / S288c) (Baker's yeast): CRD1 (Cardiolipin synthase (CMP-forming)), PGC1 (Phosphatidylglycerol phospholipase C), GEP4 (Phosphatidylglycerophosphatase GEP4, mitochondrial)
Proteins acting on it or on its members in Homo sapiens (Human): CRLS1 (Cardiolipin synthase (CMP-forming)), LCLAT1 (Lysocardiolipin acyltransferase 1), GPAM (Glycerol-3-phosphate acyltransferase 1, mitochondrial), PLD6 (Mitochondrial cardiolipin hydrolase), PLTP (Phospholipid transfer protein)
Proteins acting on it or on its members in Escherichia coli (strain K12): pgpA (Phosphatidylglycerophosphatase A)